Pathway figure: MPA biosynthetic pathway
Paper: Compartmentalized biosynthesis of mycophenolic acid. Wei Zhang, et al. Proc Natl Acad Sci U S A. 2019 Jul 2;116(27):13305-13310. PMC6613074, F1
Text mining of the figure suggests these Homo sapiens genes: ALYREF

Caption: MPA biosynthetic pathway. Bold solid, solid, and dashed arrows indicate the major, minor, and shunt pathways, respectively. The newly installed functional groups are colored red.
